Relations of Homo sapiens LDHB in Comparative Toxicogenomics Database, through Pathway Commons
Gene-to-gene relations here were derived automatically, often by joining two papers through a shared chemical. They need not mean that one gene acts on the other.

LDHB catalyses a step that follows the step catalysed by AGL [PMID 23437403, 24700805]; AHR [PMID 8738555, 23437403]; FAM66C [PMID 23437403, 34418280]; FGF21 [PMID 15902306, 23437403]; G3BP1 [PMID 23437403, 35945655]; HNF1B [PMID 23437403, 32623698]; IGF1 [PMID 23437403, 29330302]; INS [PMID 3511099, 7956951, 8725009, 8895337, 9589670, 11162573 and 20 more]; KCND2 [PMID 23437403, 34418280]; LPL [PMID 20628023, 23437403]; MIR23B [PMID 23437403, 34418280]; NR1I2 [PMID 23437403, 24204015, 26616219]; PKM [PMID 1854723, 1896471, 1996957, 2040271, 2440048, 3126495 and 15 more]; PPARG [PMID 23437403, 32623698]; RETN [PMID 14671216, 23437403]; RNASEL [PMID 23437403, 24651439]; SGK2 [PMID 23437403, 24204015]; SLC2A1 [PMID 21265952, 23437403, 23615963]; SLC5A1 [PMID 23437403, 23927891]; TNF [PMID 7956951, 20943792, 23437403]; YWHAZ [PMID 23437403, 35945655].
LDHB controls consumption of Glucose [PMID 23437403].
LDHB has its expression controlled by ESR2 [PMID 20884965].
LDHB has its state changed by AQP7 [PMID 11972053, 32406909]; AQP9 [PMID 11972053, 19341753, 32406909]; AS3MT [PMID 28537708, 32406909]; CTSL [PMID 23968587, 32406909]; FLOT1 [PMID 22669515, 25895662]; FLOT2 [PMID 22669515, 25895662]; GSTO1 [PMID 16930657, 32406909]; OGA; PNP [PMID 12928150, 19248796, 32406909]; SLCO1B1 [PMID 16479312, 32406909].
LDHB is affected by 4,4'-sulfonyldiphenol [PMID 31601247, 34186270]; 5-azacytidine [PMID 23437403]; 5-methyl-4-oxido-2-pyrazin-4-iumcarboxylic acid [PMID 25352640]; Arsenic Trioxide [PMID 19364129]; Bisphenol B [PMID 34186270]; Resveratrol [PMID 23557933, 24802182]; aflatoxin B1 [PMID 20106945]; all-trans-retinoic acid [PMID 16604517, 33167477]; aristolochic acid A [PMID 33212167]; arsenite(3-) [PMID 32406909]; artenimol; bisphenol A [PMID 32145629, 34186270]; bisphenol F [PMID 34186270]; cadmium dichloride [PMID 24527689]; casticin [PMID 27862857]; chlorite [PMID 27478981]; chloropicrin [PMID 26352163]; cobalt dichloride [PMID 16622835]; copper(II) sulfate [PMID 19549813]; crocidolite asbestos [PMID 29523930]; cyclosporin A [PMID 20106945, 27989131]; dexamethasone [PMID 25047013]; disodium selenite [PMID 18175754]; doxorubicin [PMID 29803840]; enzyme inhibitor [PMID 23301498].
LDHB is affected by fenofibrate [PMID 25572481]; fulvestrant [PMID 31601247]; genistein [PMID 20884965]; hydrogen peroxide [PMID 20044591]; ibuprofen [PMID 18351690]; ivermectin [PMID 32959892]; paracetamol [PMID 17093179]; ribonucleotide; rotenone [PMID 29955902]; silicon dioxide [PMID 25895662]; sodium arsenite [PMID 21297353, 29301061]; sodium nitrite [PMID 26231821]; tanespimycin [PMID 31370342]; triphenyltin analog [PMID 31634547]; triterpene [PMID 18422750]; troglitazone [PMID 21515302, 25572481]; valproic acid [PMID 29154799]; vorinostat [PMID 20543569].
LDHB is in a complex with G3BP1.